RHEA:86747: L-thyroxine(out) + L-leucine(in) = L-thyroxine(in) + L-leucine(out)

Left side:
- L-thyroxine [L-thyroxine zwitterion] (outside): CHEBI:58448; formula C15H11I4NO4, charge 0; SMILES [NH3+][C@@H](Cc1cc(I)c(Oc2cc(I)c(O)c(I)c2)c(I)c1)C(=O)[O-]
- L-leucine [L-leucine zwitterion] (inside): CHEBI:57427; formula C6H13NO2, charge 0; SMILES CC(C)C[C@H]([NH3+])C(=O)[O-]
Right side:
- L-thyroxine [L-thyroxine zwitterion] (inside): CHEBI:58448; formula C15H11I4NO4, charge 0; SMILES [NH3+][C@@H](Cc1cc(I)c(Oc2cc(I)c(O)c(I)c2)c(I)c1)C(=O)[O-]
- L-leucine [L-leucine zwitterion] (outside): CHEBI:57427; formula C6H13NO2, charge 0; SMILES CC(C)C[C@H]([NH3+])C(=O)[O-]
Reaction SMILES (left to right): [NH3+][C@@H](CC1=CC(I)=C(OC2=CC(I)=C(O)C(I)=C2)C(I)=C1)C(=O)[O-].CC(C)C[C@H]([NH3+])C(=O)[O-]>>[NH3+][C@@H](CC1=CC(I)=C(OC2=CC(I)=C(O)C(I)=C2)C(I)=C1)C(=O)[O-].CC(C)C[C@H]([NH3+])C(=O)[O-]
Status: approved, transport across a membrane, chemically balanced.

Enzymes curated in Swiss-Prot (4 proteins, 4 organisms):
- Homo sapiens (Human): SLC7A5, Large neutral amino acids transporter small subunit 1 (Q01650; experimental; PMID:12225859)
- Mus musculus (Mouse): Slc7a5, Large neutral amino acids transporter small subunit 1 (Q9Z127; by similarity)
- Oryctolagus cuniculus (Rabbit): SLC7A5, Large neutral amino acids transporter small subunit 1 (Q7YQK4; by similarity)
- Rattus norvegicus (Rat): Slc7a5, Large neutral amino acids transporter small subunit 1 (Q63016; by similarity)

Literature: PMID:11564694, PMID:34124158, PMID:12225859
